Left side:
- 1,2-di-(9Z,12Z-octadecadienoyl)-sn-glycero-3-phosphoethanolamine [1,2-dilinoleoyl-sn-glycero-3-phosphoethanolamine zwitterion]: CHEBI:172403; formula C41H74NO8P, charge 0; SMILES CCCCC/C=C\C/C=C\CCCCCCCC(=O)OC[C@H](COP(=O)([O-])OCC[NH3+])OC(=O)CCCCCCC/C=C\C/C=C\CCCCC
- 1-tetradecanoyl-sn-glycero-3-phosphocholine [1-myristoyl-sn-glycero-3-phosphocholine]: CHEBI:64489; formula C22H46NO7P, charge 0; SMILES CCCCCCCCCCCCCC(=O)OC[C@@H](O)COP(=O)([O-])OCC[N+](C)(C)C
Right side:
- 1-(9Z,12Z-octadecadienoyl)-sn-glycero-3-phosphoethanolamine [1-linoleoyl-sn-glycero-3-phosphoethanolamine zwitterion]: CHEBI:133732; formula C23H44NO7P, charge 0; SMILES CCCCC/C=C\C/C=C\CCCCCCCC(=O)OC[C@@H](O)COP(=O)([O-])OCC[NH3+]
- 1-tetradecanoyl-2-(9Z,12Z-octadecadienoyl)-sn-glycero-3-phosphocholine [1-tetradecanoyl-2-[(9Z,12Z)-octadecadienoyl]-sn-glycero-3-phosphocholine]: CHEBI:86094; formula C40H76NO8P, charge 0; SMILES CCCCC/C=C\C/C=C\CCCCCCCC(=O)O[C@H](COC(=O)CCCCCCCCCCCCC)COP(=O)([O-])OCC[N+](C)(C)C
Reaction SMILES (left to right): CCCCC/C=C\C/C=C\CCCCCCCC(=O)OC[C@H](COP(=O)([O-])OCC[NH3+])OC(=O)CCCCCCC/C=C\C/C=C\CCCCC.[H][C@@](O)(COC(=O)CCCCCCCCCCCCC)COP(=O)([O-])OCC[N+](C)(C)C>>CCCCC/C=C\C/C=C\CCCCCCCC(=O)OC[C@@H](O)COP(=O)([O-])OCC[NH3+].CCCCC/C=C\C/C=C\CCCCCCCC(=O)O[C@H](COC(=O)CCCCCCCCCCCCC)COP(=O)([O-])OCC[N+](C)(C)C
Status: approved, chemically balanced.

Enzymes curated in Swiss-Prot (1 proteins, 1 organisms):
- Drosophila melanogaster (Fruit fly): Taz, Tafazzin (Q9V6G5; physiological direction left-to-right and right-to-left; experimental; PMID:22941046)

Literature: PMID:22941046

These participants make up RHEA:67584: 1,2-di-(9Z,12Z-octadecadienoyl)-sn-glycero-3-phosphoethanolamine + 1-tetradecanoyl-sn-glycero-3-phosphocholine = 1-(9Z,12Z-octadecadienoyl)-sn-glycero-3-phosphoethanolamine + 1-tetradecanoyl-2-(9Z,12Z-octadecadienoyl)-sn-glycero-3-phosphocholine
Specific form of: a 1-acyl-sn-glycero-3-phosphocholine + a 1,2-diacyl-sn-glycero-3-phosphoethanolamine = a 1-acyl-sn-glycero-3-phosphoethanolamine + a 1,2-diacyl-sn-glycero-3-phosphocholine (RHEA:67668)
